Left side:
- a 1-acyl-sn-glycero-3-phospho-(1D-myo-inositol) [1-acyl-sn-glycero-3-phospho-1D-myo-inositol(1−)]: CHEBI:64771; formula C10H17O12PR, charge -1; SMILES *C(=O)OC[C@@H](O)COP(=O)([O-])O[C@@H]1[C@H](O)[C@H](O)[C@@H](O)[C@H](O)[C@H]1O
- (5Z,8Z,11Z,14Z)-eicosatetraenoyl-CoA [arachidonoyl-CoA(4−)]: CHEBI:57368; formula C41H62N7O17P3S, charge -4; SMILES CCCCC/C=C\C/C=C\C/C=C\C/C=C\CCCC(=O)SCCNC(=O)CCNC(=O)[C@H](O)C(C)(C)COP(=O)([O-])OP(=O)([O-])OC[C@H]1O[C@@H](n2cnc3c(N)ncnc32)[C@H](O)[C@@H]1OP(=O)([O-])[O-]
Right side:
- a 1-acyl-2-(5Z,8Z,11Z,14Z-eicosatetraenoyl)-sn-glycero-3-phospho-(1D-myo-inositol) [1-acyl-2-arachidonoyl-sn-glycero-3-phospho-1D-myo-inositol(1−)]: CHEBI:75243; formula C30H47O13PR, charge -1; SMILES *C(=O)OC[C@H](COP(=O)([O-])O[C@@H]1[C@H](O)[C@H](O)[C@@H](O)[C@H](O)[C@H]1O)OC(=O)CCC/C=C\C/C=C\C/C=C\C/C=C\CCCCC
- CoA [coenzyme A(4−)]: CHEBI:57287; formula C21H32N7O16P3S, charge -4; SMILES CC(C)(COP(=O)([O-])OP(=O)([O-])OC[C@H]1O[C@@H](n2cnc3c(N)ncnc32)[C@H](O)[C@@H]1OP(=O)([O-])[O-])[C@@H](O)C(=O)NCCC(=O)NCCS
Reaction SMILES (left to right): *C(=O)OC[C@@H](O)COP(=O)([O-])O[C@@H]1[C@H](O)[C@H](O)[C@@H](O)[C@H](O)[C@H]1O.CCCCC/C=C\C/C=C\C/C=C\C/C=C\CCCC(=O)SCCNC(=O)CCNC(=O)[C@H](O)C(C)(C)COP(=O)([O-])OP(=O)([O-])OC[C@H]1O[C@@H](N2C=NC3=C2N=CN=C3N)[C@H](O)[C@@H]1OP(=O)([O-])[O-]>>*C(=O)OC[C@H](COP(=O)([O-])O[C@@H]1[C@H](O)[C@H](O)[C@@H](O)[C@H](O)[C@H]1O)OC(=O)CCC/C=C\C/C=C\C/C=C\C/C=C\CCCCC.CC(C)(COP(=O)([O-])OP(=O)([O-])OC[C@H]1O[C@@H](N2C=NC3=C2N=CN=C3N)[C@H](O)[C@@H]1OP(=O)([O-])[O-])[C@@H](O)C(=O)NCCC(=O)NCCS
Status: approved, chemically balanced.

Enzymes curated in Swiss-Prot (10 proteins, 8 organisms):
- Caenorhabditis elegans: mboa-7, Membrane-bound acylglycerophosphatidylinositol O-acyltransferase mboa-7 (Q19468; physiological direction left-to-right; experimental; PMID:18094042, PMID:22862955)
- Drosophila melanogaster (Fruit fly): frj, Membrane-bound acylglycerophosphatidylinositol O-acyltransferase frj (Q9VMD5; physiological direction left-to-right; experimental; PMID:19864461)
- Homo sapiens (Human): MBOAT7, Membrane-bound acylglycerophosphatidylinositol O-acyltransferase MBOAT7 (Q96N66; physiological direction left-to-right; experimental; PMID:18094042, PMID:18772128); AGPAT3, 1-acyl-sn-glycerol-3-phosphate acyltransferase gamma (Q9NRZ7; physiological direction left-to-right; by similarity)
- Mus musculus (Mouse): Mboat7, Membrane-bound acylglycerophosphatidylinositol O-acyltransferase MBOAT7 (Q8CHK3; physiological direction left-to-right; experimental; PMID:23097495, PMID:23472195); Agpat3, 1-acyl-sn-glycerol-3-phosphate acyltransferase gamma (Q9D517; physiological direction left-to-right; experimental; PMID:19114731)
- Bos taurus (Bovine): MBOAT7, Membrane-bound acylglycerophosphatidylinositol O-acyltransferase MBOAT7 (Q0VCY6; physiological direction left-to-right; by similarity)
- Danio rerio (Zebrafish) (Brachydanio rerio): mboat7, Membrane-bound acylglycerophosphatidylinositol O-acyltransferase mboat7 (Q7SZQ0; physiological direction left-to-right; by similarity)
- Pongo abelii (Sumatran orangutan) (Pongo pygmaeus abelii): AGPAT3, 1-acyl-sn-glycerol-3-phosphate acyltransferase gamma (Q5RA57; physiological direction left-to-right; by similarity)
- Xenopus laevis (African clawed frog): mboat7, Membrane-bound acylglycerophosphatidylinositol O-acyltransferase mboat7 (Q5U4T9; physiological direction left-to-right; by similarity)

Literature: PMID:18094042, PMID:18772128, PMID:19864461

These participants make up RHEA:37015: a 1-acyl-sn-glycero-3-phospho-(1D-myo-inositol) + (5Z,8Z,11Z,14Z)-eicosatetraenoyl-CoA = a 1-acyl-2-(5Z,8Z,11Z,14Z-eicosatetraenoyl)-sn-glycero-3-phospho-(1D-myo-inositol) + CoA
Specific form of: a 1-acyl-sn-glycero-3-phospho-(1D-myo-inositol) + an acyl-CoA = a 1,2-diacyl-sn-glycero-3-phospho-(1D-myo-inositol) + CoA (RHEA:33195)
General form of 3 reaction(s):
- 1-hexadecanoyl-sn-glycero-3-phospho-(1D-myo-inositol) + (5Z,8Z,11Z,14Z)-eicosatetraenoyl-CoA = 1-hexadecanoyl-2-(5Z,8Z,11Z,14Z-eicosatetraenoyl)-sn-glycero-3-phospho-D-myo-inositol + CoA (RHEA:35867)
- 1-octadecanoyl-sn-glycero-3-phospho-(1D-myo-inositol) + (5Z,8Z,11Z,14Z)-eicosatetraenoyl-CoA = 1-octadecanoyl-2-(5Z,8Z,11Z,14Z-eicosatetraenoyl)-sn-glycero-3-phospho-(1D-myo-inositol) + CoA (RHEA:36835)
- 1-(9Z-octadecenoyl)-sn-glycero-3-phospho-(1D-myo-inositol) + (5Z,8Z,11Z,14Z)-eicosatetraenoyl-CoA = 1-(9Z-octadecenoyl)-2-(5Z,8Z,11Z,14Z-eicosatetraenoyl)-sn-glycero-3-phospho-1D-myo-inositol + CoA (RHEA:42216)
